Variant: CLMP mutation
KEGG variant 79827v1, Homo sapiens
Type: Loss of function
Gene: CLMP  CXADR-like membrane protein precursor

Variations
- mutations; OmimVar: 611693

Networks
- IgSF CAM signaling (nt06546)

Diseases
- Congenital short bowel syndrome (H01477)

References
- Van Der Werf CS et al. CLMP is required for intestinal development, and loss-of-function mutations cause congenital short-bowel syndrome. Gastroenterology 142:453-462.e3 (2012) doi:10.1053/j.gastro.2011.11.038
